Biosynthesis of gargantulide B, gargantulide C, gargantulide A in Amycolatopsis sp. CA-230715

Organism: Amycolatopsis sp. CA-230715 (NCBI taxon 2745196)
Biosynthetic class: PKS
Locus: CP059997.1, positions 2018398-2234914
Annotation: completeness unknown, quality questionable.

Compounds
- gargantulide B: C116H218N2O47, 2391.4730 Da; SMILES CCCC(C1OC(CCCCC(C(CCC(C(C(CCCCC(C(C(CC(/C(C)=C/C(C(C(C(CC(CCCC(CC(CC(CC(CC(C(C(C(C(CC(CC(C1C)OC2OC(C(C(C2O)O)O)CO)O)O)C)O)C)O)O)O)O)O)O)O)C)O)OC3OC(C(C(C3O)O)O)CO)O)=O)C)O)C)O)C)O)C)=O)CCC(C(C(CC(OC4OC(C(C(C4O)O)O)CO)CC(OC5OC(C(C5O)O)CO)CCCC(CCC(CCCCN)C)O)O)C)OC6OC(C(C(C6O)NC)O)C; bioactivity: Antibiotic (antibacterial), Antifungal; structure evidence: Mass spectrometry [doi:10.1039/D1QO01480C]; database ids npatlas:NPA033415
- gargantulide C: C110H208N2O42, 2229.4202 Da; SMILES CCCC(C1OC(CCCCC(C(CCC(C(C(CCCCC(C(C(CC(/C(C)=C/C(C(C(C(CC(CCCC(CC(CC(CC(CC(C(C(C(C(CC(CC(C1C)OC2OC(C(C(C2O)O)O)CO)O)O)C)O)C)O)O)O)O)O)O)O)C)O)OC3OC(C(C(C3O)O)O)CO)O)=O)C)O)C)O)C)O)C)=O)CCC(C(C(CC(CC(OC4OC(C(C4O)O)CO)CCCC(CCC(CCCCN)C)O)O)O)C)OC5OC(C(C(C5O)NC)O)C; bioactivity: Antibiotic (antibacterial), Antibiotic (antibacterial) (tested, not observed), Antifungal (tested, not observed); structure evidence: Mass spectrometry [doi:10.1039/D1QO01480C]; database ids npatlas:NPA033416
- gargantulide A: C105H200N2O38, 2097.3779 Da; SMILES CCCC(CCC(OC1OC(C)C(O)C(NC)C1O)C(C)C(O)CC(CC(CCCC(O)CCC(C)CCCCN)O)O)C2OC(CCCCC(C)C(O)CCC(C)C(O)C(C)CCCCC(O)C(C)C(CC(O)/C(C)=C/C(OC3OC(CO)C(O)C(O)C3O)C(O)C(C)C(O)CC(O)CCCC(O)CC(O)CC(O)CC(O)CC(O)C(C)C(O)C(C)C(O)CC(O)CC(OC4OC(CO)C(O)C(O)C4O)C2C)=O)=O; structure evidence: Mass spectrometry [doi:10.1039/D1QO01480C]

Genes, in cluster order
- HUW46_01925 (QWF78529.1; 370 aa, - strand): hypothetical protein. predicted role: other
- liaR_3 (HUW46_01926, QWF78530.1; 222 aa, + strand): Transcriptional regulatory protein LiaR. predicted role: regulatory
- HUW46_01927 (QWF78531.1; 73 aa, - strand): hypothetical protein
- HUW46_01928 (QWF78532.1; 369 aa, - strand): IS4 family transposase ISMfl1
- HUW46_01929 (QWF78533.1; 956 aa, + strand): hypothetical protein. predicted role: regulatory
- fadB2_1 (HUW46_01930, QWF78534.1; 291 aa, - strand): 3-hydroxybutyryl-CoA dehydrogenase. predicted role: biosynthetic, additional; EC 1.1.1.157
- nphT7 (HUW46_01931, QWF78535.1; 338 aa, - strand): Acetoacetyl CoA synthase NphT7. predicted role: biosynthetic, additional; domains fabH; EC 2.3.1.194
- ccr_2 (HUW46_01932, QWF78536.1; 450 aa, - strand): Crotonyl-CoA reductase. predicted role: biosynthetic, additional; domain order PKS_ER; EC 1.3.1.86
- HUW46_01933 (QWF78537.1; 513 aa, + strand): hypothetical protein
- desV_1 (HUW46_01934, QWF78538.1; 367 aa, - strand): dTDP-3-amino-3,4,6-trideoxy-alpha-D-glucose transaminase. predicted role: biosynthetic, additional; domain order Aminotran_1_2; EC 2.6.1.106
- HUW46_01935 (QWF78539.1; 156 aa, - strand): hypothetical protein
- HUW46_01936 (QWF78540.1; 452 aa, + strand): hypothetical protein. predicted role: regulatory
- liaR_4 (HUW46_01937, QWF78541.1; 222 aa, + strand): Transcriptional regulatory protein LiaR. predicted role: regulatory
- bioI_2 (HUW46_01938, QWF78542.1; 421 aa, - strand): Biotin biosynthesis cytochrome P450. predicted role: biosynthetic, additional; domains p450; EC 1.14.14.46
- HUW46_01939 (QWF78543.1; 314 aa, - strand): hypothetical protein. predicted role: biosynthetic, additional; domain order PKS_AT
- garP11 (HUW46_01940, QWF78544.1; 5910 aa, - strand): polyketide synthase. predicted role: biosynthetic; domain order PKS_Docking_Nterm - PKS_KS(Modular-KS) - PKS_AT - PKS_KR - ACP - PKS_KS(Modular-KS) - PKS_AT - PKS_DH - PKS_ER - PKS_KR - PKS_PP - PKS_KS(Modular-KS) - PKS_AT - PKS_DH - PKS_ER - PKS_KR - PKS_PP - Thioesterase; EC 2.3.1.16
- garP10 (HUW46_01941, QWF78545.1; 5662 aa, - strand): polyketide synthase. predicted role: biosynthetic; domain order PKS_Docking_Nterm - PKS_KS(Modular-KS) - PKS_AT - PKS_DH - PKS_ER - PKS_KR - ACP - PKS_KS(Modular-KS) - PKS_AT - PKS_KR - PKS_PP - PKS_KS(Modular-KS) - PKS_AT - PKS_DH - PKS_ER - PKS_KR - PKS_PP - PKS_Docking_Cterm; EC 2.3.1.16
- garP9 (HUW46_01942, QWF78546.1; 3617 aa, - strand): polyketide synthase. predicted role: biosynthetic; domain order PKS_Docking_Nterm - PKS_KS(Modular-KS) - PKS_AT - PKS_KR - ACP - PKS_KS(Modular-KS) - PKS_AT - PKS_DH - PKS_ER - PKS_KR - ACP - PKS_Docking_Cterm; EC 2.3.1.239
- garP8 (HUW46_01943, QWF78547.1; 5347 aa, - strand): polyketide synthase. predicted role: biosynthetic; domain order PKS_Docking_Nterm - PKS_KS(Modular-KS) - PKS_AT - PKS_DH - PKS_KR - PKS_PP - PKS_KS(Modular-KS) - PKS_AT - PKS_KR - PKS_PP - PKS_KS(Modular-KS) - PKS_AT - PKS_DH - PKS_ER - PKS_KR - ACP - PKS_Docking_Cterm; EC 2.3.1.16
- garP6 (HUW46_01944, QWF78548.1; 4542 aa, - strand): polyketide synthase. predicted role: biosynthetic; domain order PKS_Docking_Nterm - PKS_KS(Modular-KS) - PKS_AT - PKS_KR - PKS_PP - PKS_KS(Modular-KS) - PKS_AT - PKS_KR - ACP - PKS_KS(Modular-KS) - PKS_AT - PKS_KR - ACP - PKS_Docking_Cterm; EC 2.3.1.16
- garP5 (HUW46_01945, QWF78549.1; 8075 aa, - strand): polyketide synthase. predicted role: biosynthetic; domain order PKS_KS(Modular-KS) - PKS_AT - PKS_KR - PKS_PP - PKS_KS(Modular-KS) - PKS_AT - PKS_KR - PKS_PP - PKS_KS(Modular-KS) - PKS_AT - PKS_KR - PKS_PP - PKS_KS(Modular-KS) - PKS_AT - PKS_KR - ACP - PKS_KS(Modular-KS) - PKS_AT - PKS_DH - PKS_ER - PKS_KR - ACP - PKS_Docking_Cterm; EC 2.3.1.16
- garP4 (HUW46_01946, QWF78550.1; 6168 aa, - strand): polyketide synthase. predicted role: biosynthetic; domain order PKS_Docking_Nterm - PKS_KS(Modular-KS) - PKS_AT - PKS_KR - ACP - PKS_KS(Modular-KS) - PKS_AT - PKS_KR - PKS_PP - PKS_KS(Modular-KS) - PKS_AT - PKS_KR - ACP - PKS_KS(Modular-KS) - PKS_AT - PKS_KR - PKS_PP - PKS_Docking_Cterm; EC 2.3.1.16
- garP3 (HUW46_01947, QWF78551.1; 5411 aa, - strand): polyketide synthase. predicted role: biosynthetic; domain order PKS_Docking_Nterm - PKS_KS(Modular-KS) - PKS_AT - PKS_DH - PKS_ER - PKS_KR - ACP - PKS_KS(Modular-KS) - PKS_AT - PKS_KR - PKS_PP - PKS_KS(Modular-KS) - PKS_AT - PKS_DH - PKS_KR - PKS_PP - PKS_Docking_Cterm
- garP2 (HUW46_01948, QWF78552.1; 9791 aa, - strand): polyketide synthase. predicted role: biosynthetic; domain order PKS_Docking_Nterm - PKS_KS(Modular-KS) - PKS_AT - PKS_KR - ACP - PKS_KS(Modular-KS) - PKS_AT - PKS_DH - PKS_ER - PKS_KR - PKS_PP - PKS_KS(Modular-KS) - PKS_AT - PKS_KR - ACP - PKS_KS(Modular-KS) - PKS_AT - PKS_KR - ACP - PKS_KS(Modular-KS) - PKS_AT - PKS_KR - ACP - PKS_KS(Modular-KS) - PKS_AT - PKS_DH - PKS_KR - PKS_PP - PKS_Docking_Cterm; EC 2.3.1.16
- garP1 (HUW46_01949, QWF78553.1; 4568 aa, - strand): polyketide synthase. predicted role: biosynthetic; domain order PKS_PP - PKS_KS(Modular-KS) - PKS_AT - PKS_DH - PKS_ER - PKS_KR - PKS_PP - PKS_KS(Modular-KS) - PKS_AT - PKS_DH - PKS_ER - PKS_KR - PKS_PP - PKS_Docking_Cterm; EC 2.3.1.16
- tylN_1 (HUW46_01950, QWF78554.1; 419 aa, - strand): O-mycaminosyltylonolide 6-deoxyallosyltransferase. predicted role: biosynthetic; domains MGT; EC 2.4.1.317
- tylN_2 (HUW46_01951, QWF78555.1; 421 aa, - strand): O-mycaminosyltylonolide 6-deoxyallosyltransferase. predicted role: biosynthetic; domains MGT; EC 2.4.1.317
- HUW46_01952 (QWF78556.1; 457 aa, - strand): hypothetical protein. predicted role: biosynthetic, additional
- HUW46_01953 (QWF78557.1; 84 aa, - strand): hypothetical protein
- tylCV_1 (HUW46_01954, QWF78558.1; 396 aa, + strand): Demethyllactenocin mycarosyltransferase. predicted role: biosynthetic; domains MGT; EC 2.4.1.318
- bmrA (HUW46_01955, QWF78559.1; 615 aa, - strand): Multidrug resistance ABC transporter ATP-binding/permease protein BmrA. predicted role: transport; EC 3.6.3.-
- HUW46_01956 (QWF78560.1; 228 aa, + strand): hypothetical protein. predicted role: regulatory
- HUW46_01957 (QWF78561.1; 524 aa, - strand): hypothetical protein
- HUW46_01958 (QWF78562.1; 180 aa, - strand): hypothetical protein
- lcfB_2 (HUW46_01959, QWF78563.1; 467 aa, - strand): Long-chain-fatty-acid--CoA ligase. predicted role: biosynthetic, additional; domain order AMP-binding; EC 6.2.1.3
- yxlF_1 (HUW46_01960, QWF78564.1; 240 aa, - strand): putative ABC transporter ATP-binding protein YxlF. predicted role: transport; EC 3.6.3.-
- HUW46_01961 (QWF78565.1; 414 aa, + strand): hypothetical protein. predicted role: regulatory
- HUW46_01962 (QWF78566.1; 938 aa, + strand): hypothetical protein. predicted role: regulatory

References: doi:10.1039/D1QO01480C